MNXR106297: Resistance-Nodulation-Cell Division (RND)

Reaction: hydrogencarbonate (MNXM1094693) [side 1] + Glutathionyl-leuc4 (MNXM162246) [side 1] + histamine (MNXM635) [side 2] = hydrogencarbonate (MNXM1094693) [side 2] + Glutathionyl-leuc4 (MNXM162246) [side 2] + histamine (MNXM635) [side 1]
Mass and charge balanced. Transport between compartments.
Compounds:
- hydrogencarbonate (MNXM1094693; chebi:17544), CHO3, charge -1, SMILES [H]OC(=O)[O-]
- Glutathionyl-leuc4 (MNXM162246; biggM:HC02199)
- histamine (MNXM635; chebi:58432), C5H10N3, charge 1, SMILES [NH3+]CCC1=CNC=N1
EC numbers: 2.A.60.1.14

The same reaction in each source database:
- BiGG r2482 (Resistance-Nodulation-Cell Division (RND)): Bicarbonate [cytosol] + Histamine extracellular [extracellular] + Glutathionyl-leuc4 [cytosol] = Bicarbonate [extracellular] + Histamine extracellular [cytosol] + Glutathionyl-leuc4 [extracellular]
